Regulator: SMAD4
Type: protein
Organism: Homo sapiens
Identifier: Q13485
Protein name: SMAD family member 4

Targets:
1. SMAD4 up-regulates the activity of LEF1 (indirect). PMID 10890911
2. SMAD4 is a component of SMAD1/4 (complex). PMID 9436979
3. SMAD4 is a component of SMAD1/5/8/SMAD4 (complex). PMID 9436979, PMID 20957627
4. SMAD4 is a component of SMAD2/SMAD4 (complex). PMID 11274206
5. SMAD4 is a component of SMAD3/SMAD4 (complex). PMID 9843571
6. SMAD4 is a component of SMAD4/JUN (complex). PMID 9312063
7. SMAD4 is a component of SMAD5/SMAD4 (complex). PMID 20957627
8. SMAD4 is a component of SMAD8/SMAD4 (complex). PMID 20957627
9. SMAD4 represses the expression of MYC by transcriptional regulation. PMID 11689553